Reaction: NAD+ + (-)t-3,t-4-Dihydroxycyclohexane-c-1-carboxylate <-> NADH + H+ + 4-Hydroxy-3-oxocyclohexane-1-carboxylate (SABIO-RK)

Lactobacillus plantarum: hydroxycyclohexanecarboxylate dehydrogenase (EC 1.1.1.166). Source: A new nicotinamide-adenine dinucleotide-dependent hydroaromatic dehydrogenase of Lactobacillus plantarum and its role in formation of (minus)t-3,t-4-dihydroxycyclohexane-c-1-carboxylate (PMID 4375976).
  NAD+ + (-)t-3,t-4-Dihydroxycyclohexane-c-1-carboxylate => 4-Hydroxy-3-oxocyclohexane-1-carboxylate + NADH + H+; pH 10, 25 °C; concentration(NAD+) 0.00125 M, Km(NAD+) 0.00036 M, concentration((-)t-3,t-4-Dihydroxycyclohexane-c-1-carboxylate) 0.0125 M, Km((-)t-3,t-4-Dihydroxycyclohexane-c-1-carboxylate) 0.00074 M